Relations of Homo sapiens ARHGAP6 in Comparative Toxicogenomics Database, through Pathway Commons
Pathway Commons computed the links between genes from records about chemicals. Many just mean that two genes share a chemical or a treatment in the cited papers.

ARHGAP6 has its expression controlled by NOG [PMID 27188386].
ARHGAP6 has its state changed by SLC10A1 [PMID 27129696, 32209977].
ARHGAP6 is affected by Aflatoxin B2 alpha [PMID 30157460]; CGP 52608 [PMID 28238834]; O-methyleugenol [PMID 32234424]; S-(1,2-dichlorovinyl)-L-cysteine [PMID 35811015]; aflatoxin B1 [PMID 27153756, 32234424]; all-trans-retinoic acid [PMID 21934132, 23724009]; aristolochic acid A [PMID 33212167]; benzo[a]pyrene [PMID 19770486, 27901495, 32234424]; bis(2-ethylhexyl) phthalate [PMID 31163220]; bisphenol A [PMID 27685785, 31601247, 34585602, 35479511]; butanal [PMID 26079696]; dexamethasone [PMID 25047013]; disodium selenite [PMID 18175754]; dorsomorphin [PMID 27188386]; doxorubicin [PMID 29803840]; fluorescein 5-isothiocyanate; lipopolysaccharide [PMID 35811015]; panobinostat [PMID 26272509, 27188386]; pentanal [PMID 26079696]; sunitinib [PMID 31533062]; testosterone [PMID 33359661]; trichostatin A [PMID 24935251, 26272509, 27188386]; triclosan [PMID 30510588]; valproic acid [PMID 23179753, 24383497, 24935251, 26272509, 27188386, 28001369]; vorinostat [PMID 27188386].
ARHGAP6 is in a complex with RORA.